UMP biosynthesis via de novo pathway in Bartonella bacilliformis

Class: Pyrimidine metabolism

Sub-pathway: UMP from orotate
Step 2 of 2: Orotidine 5'-phosphate decarboxylase, gene pyrF, UniProt Q44843, EC 4.1.1.23
  orotidine 5'-phosphate + H(+) = UMP + CO2 [RHEA:11596]
  Function: Catalyzes the decarboxylation of orotidine 5'-monophosphate (OMP) to uridine 5'-monophosphate (UMP).
  Evidence for the pathway: by sequence model
